Valine biosynthesis
Organism: Saccharomyces cerevisiae. WikiPathways WP2.
Classified as: valine biosynthetic pathway; classic metabolic pathway

The pathway of valine biosynthesis is a four-step pathway that shares all of its steps with the parallel pathway of isoleucine biosynthesis (https://www.wikipathways.org/pathways/WP250.html). These entwined pathways are part of the superpathway of branched chain amino acid biosynthesis, that generates not only isoleucine and valine, but also leucine.

As a consequence of having several of its component enzymes involved in the synthesis of three different amino acids, the pathway of isoleucine biosynthesis is subject to regulation by all three amino acids. The first step in the pathway is primarily inhibited by valine, along with inhibition by isoleucine and leucine. The potential disruption this might cause to the parallel isoleucine biosynthesis pathway step using the same enzymes is resolved by upregulation of an earlier step that is unique to isoleucine biosynthesis, as explained in the L-isoleucine biosynthesis I (from threonine) summary. In this way, valine biosynthesis can be regulated independently of isoleucine biosynthesis, despite all four valine biosynthesis enzymes also participating in isoleucine biosynthesis.

SOURCE: SGD pathways, yeastgenome.org

How the pathway is wired:
- 2 pyruvate => 2-aceto-lactate + CO₂ (catalysed by (ILV6, ILV2))
- 2-aceto-lactate + (NADPH, H⁺) => (R)-2,3-dihydroxy-3-methylbutanoate + NADP (catalysed by ILV5)
- (R)-2,3-dihydroxy-3-methylbutanoate => 3-methyl-2-oxobutanoate + H₂O (catalysed by ILV3)
- 3-methyl-2-oxobutanoate + L-glutamate -> L-valine + 2-oxoglutarate (catalysed by (BAT1, BAT2))

Members (6): ILV6, ILV5, ILV2, ILV3, BAT1, BAT2

Compounds: NADPH, 2 pyruvate, (R)-2,3-dihydroxy-3-methylbutanoate, NADP, 3-methyl-2-oxobutanoate, CO₂, 2-aceto-lactate, L-glutamate, H₂O, H⁺, 2-oxoglutarate, L-valine

Notes on components:
- 2-aceto-lactate: (S)-2-acetolatate
References:
- L-valine biosynthesis YeastPathways. URL https://pathway.yeastgenome.org/YEAST/NEW-IMAGE?type=PATHWAY&object=VALSYN-PWY
- Holmberg S et al. (1988) Regulation of isoleucine-valine biosynthesis in Saccharomyces cerevisiae. Curr Genet. PMID 3289762